SynGO synapse annotation of Erbb4
Organism: Mus musculus
Type: Gene Ontology causal activity model
Rationale: Fig.1: "Deletion of NRG/ErbB signaling increases removal of recycled receptor from the postsynaptic membrane" Fig.2: "Deletion of NRG/ErbB signaling increases AChR puncta containing recycled but not preexisting AChRs in the perisynaptic membrane." - "Genetic and pharmacological abolishment of ErbBs accelerates the migration of recycled receptors to the perisynaptic membrane" Fig.3: "Structural changes in erbb2/4-/- NMJs" - "High resolution confocal microscopy revealed that mutant mice often have small areas within the synaptic AChR cluster that are devoid of receptors, giving the cluster a perforated appearance (Fig. 3 b)... Receptor holes were covered by presynaptic terminal branches (Fig. 3 f), suggesting that receptor holes are not due to localized withdrawal of the nerve due to a presynaptic defect resulting from the lack of ErbB-dependent back-signaling onto the motor neurons (Bao et al., 2003). Thus, the modified distribution of AChRs is a direct consequence of the loss of NRG/ErbB signaling to the subsynaptic membrane." "To examine whether ErbB-mediated signaling is, instead, involved in regulating the stability of postsynaptic AChRs at the NMJ, the sternomastoid muscle of wild-type and erbb2/4-/- mice (Escher et al., 2005) was labeled to saturation in vivo with fluorescent α-bungarotoxin (α-BTX)-Alexa 594, and the decline in fluorescence of labeled AChRs was monitored over time. In erbb2/4-/- NMJs the residual fluorescence normalized to that at the time of labeling was significantly lower than in wild-type synapses (Fig. 1 a; ~30% vs. 60% at 72 h). This indicates that the lack of ErbB-mediated signaling increases the rate of synaptic AChR removal.". Experimental description: "Erbb2/4-/- mice have been described previously"

Annotated activities:
1. activity of Erbb4 [confocal microscopy, knockout: PMID 22184199]
   part of: neurotransmitter receptor localization to postsynaptic specialization membrane (occurs in neuromuscular junction) [PMID 22184199]

Gene products: Erbb4